Reaction: 2 oxidized [2Fe-2S]-[ferredoxin] + neopikromycin + H2O = 2 reduced [2Fe-2S]-[ferredoxin] + O2 + narbomycin
Not balanced or not checked.

The same reaction in each source database:
- Rhea: narbomycin + 2 reduced [2Fe-2S]-[ferredoxin] + O2 + 2 H(+) = neopikromycin + 2 oxidized [2Fe-2S]-[ferredoxin] + H2O

Names: pikromycin synthase
EC numbers: 1.14.15.33 (pikromycin synthase)
Source identifiers: Rhea 40531
MetaNetX MNXR167829
